Drug: Mineral oil (USP)
KEGG drug D05042
Also called: Liquid paraffin (JP19); Balneol (TN)

[Efficacy]
  Laxative, Pharmaceutic aid (solvent)

[Classification]
  Anatomical Therapeutic Chemical (ATC) classification > A ALIMENTARY TRACT AND METABOLISM > A06 DRUGS FOR CONSTIPATION > A06A DRUGS FOR CONSTIPATION > A06AA Softeners, emollients > A06AA01 Liquid paraffin
  Therapeutic category of drugs in Japan > 7  Agents not mainly for therapeutic purpose > 71  Dispensing medicines > 712  Ointment bases > 7121  Oil bases
  Drugs listed in the Japanese Pharmacopoeia > Chemicals

[Comment]
  Therapeutic category: 7121
  ATC code: A06AA01
  Chemical structure group: DG00067
  Product (DG00067): D05042<JP>
  Product (mixture): D09218<JP>

[Cross-references]
  CAS: 8012-95-1
  PubChem: 47206769
